MNXR182777: TrnRxn_cpd19649

Reaction: disodium selenite [side 1] = disodium selenite [side 2]
Mass and charge balanced. Transport between compartments.

The same reaction in each source database:
- ModelSEED rxn39171 (TrnRxn_cpd19649): Sodium selenite [inside] = Sodium selenite [outside]
